N-alpha-acetyltransferase 30 (gene NAA30, UniProt Q147X3, HMDBP11846, locus 14q22.3); also called N-acetyltransferase 12, N-acetyltransferase MAK3 homolog, NatC catalytic subunit

Organism: Homo sapiens
EC: 2.3.1.256
Specific function: Catalytic subunit of the N-terminal acetyltransferase C (NatC) complex. Catalyzes acetylation of the N-terminal methionine residues of peptides beginning with Met-Leu-Ala and Met-Leu-Gly. Necessary for the lysosomal localization and function of ARL8B.

Reactions:
Acetyl-CoA+peptide = N(alpha)-acetylpeptide + Coenzyme A (experimental data)

Associated metabolites:
Acetyl-CoA; Coenzyme A

Gene Ontology:
Cellular component: cytoplasm
Molecular function: peptide alpha-N-acetyltransferase activity